Feist2007_EcMetabol_flux2 (BioModels MODEL3023641273): Reactions with no subsystem
Organism: Escherichia coli
1 reaction.

1. E coli biomass objective function iAF1260 core with 5981 GAM estimate (Ec_biomass_iAF1260_core_59p81M)
   0.000223 10 Formyltetrahydrofolate [cytosol] + 0.000223 2 Octaprenyl 6 hydroxyphenol [cytosol] + 0.5137 L Alanine [cytosol] + 0.000223 S Adenosyl L methionine [cytosol] + 0.2958 L Arginine [cytosol] + 0.2411 L Asparagine [cytosol] + 0.2411 L Aspartate [cytosol] + 59.984 ATP [cytosol] + 0.004737 Calcium [cytosol] + 0.004737 Chloride [cytosol] + 0.000576 CoA [cytosol] + 0.003158 Co2 [cytosol] + 0.1335 CTP [cytosol] + 0.003158 Cu2 [cytosol] + 0.09158 L Cysteine [cytosol] + 0.02617 dATP [cytosol] + 0.02702 dCTP [cytosol] + 0.02702 dGTP [cytosol] + 0.02617 dTTP [cytosol] + 0.000223 FAD [cytosol] + 0.007106 Fe2 [cytosol] + 0.007106 Fe3 [cytosol] + 0.2632 L Glutamine [cytosol] + 0.2632 L Glutamate [cytosol] + 0.6126 Glycine [cytosol] + 0.2151 GTP [cytosol] + 54.462 H2O [cytosol] + 0.09474 L Histidine [cytosol] + 0.2905 L Isoleucine [cytosol] + 0.1776 potassium [cytosol] + 0.4505 L Leucine [cytosol] + 0.3432 L Lysine [cytosol] + 0.1537 L Methionine [cytosol] + 0.007895 magnesium [cytosol] + 0.000223 5 10 Methylenetetrahydrofolate [cytosol] + 0.003158 Mn2 [cytosol] + 0.003158 Molybdate [cytosol] + 0.001831 NAD+ [cytosol] + 0.000447 NADP+ [cytosol] + 0.011843 Ammonium [cytosol] + 0.02233 phosphatidylethanolamine dihexadecanoyl n C160 [cytosol] + 0.02632 phosphatidylethanolamine dihexadec 9enoyl n C161 [cytosol] + 0.1759 L Phenylalanine [cytosol] + 0.000223 Protoheme [cytosol] + 0.2211 L Proline [cytosol] + 0.000223 Pyridoxal 5 phosphate [cytosol] + 0.000223 Riboflavin [cytosol] + 0.2158 L Serine [cytosol] + 0.000223 Siroheme [cytosol] + 0.003948 Sulfate [cytosol] + 0.000223 5 6 7 8 Tetrahydrofolate [cytosol] + 0.000223 Thiamine diphosphate [cytosol] + 0.2537 L Threonine [cytosol] + 0.05684 L Tryptophan [cytosol] + 0.1379 L Tyrosine [cytosol] + 5.5e-05 Undecaprenyl diphosphate [cytosol] + 0.1441 UTP [cytosol] + 0.4232 L Valine [cytosol] + 0.003158 Zinc [cytosol] + 0.01945 KDO 2 lipid IV A [extra_organism] + 0.01389 two disacharide linked murein units pentapeptide crosslinked tetrapeptide A2pm D ala middle of chain [periplasm] + 0.04148 phosphatidylethanolamine dihexadecanoyl n C160 [periplasm] + 0.04889 phosphatidylethanolamine dihexadec 9enoyl n C161 [periplasm] → 59.81 ADP [cytosol] + 59.81 H [cytosol] + 59.806 Phosphate [cytosol] + 0.7739 Diphosphate [cytosol]